PCK2 (phosphoenolpyruvate carboxykinase 2 (mitochondrial))
Signalling relations curated in SPIKE. Organism: Homo sapiens.

Upstream: ATM regulates (effect not stated) PCK2 by phosphorylation [Matsuoka 2007, PMID 17525332]
Upstream: FOXO1 activates (+) PCK2 by transcription regulation [Barthel 2001, PMID 11467835]